Vitamin D metabolism
Bos taurus pathway, WikiPathways WP3162
This pathway was inferred from Homo sapiens pathway WP1531 with a 91.0% conversion rate.
Classified as: skin fibroblast; vitamin D metabolic pathway; rickets; metabolic pathway of cofactors, vitamins, nutrients; kidney cell; osteomalacia; hepatocyte

Photochemical synthesis of vitamin D3 (cholecalciferol, D3) occurs cutaneously where pro-vitamin D3 (7-dehydrocholesterol) is converted to pre-vitamin D3 (pre-D3) in response to ultraviolet B (sunlight) exposure. DHCR7 encodes the enzyme 7-dehydrocholesterol (7-DHC) reductase, which converts 7-DHC to cholesterol, thereby removing the substrate from the synthetic pathway of vitamin D3, a precursor of 25-hydroxyvitamin D3.The finding that common variants at DHCR7 are strongly associated with circulating 25-hydroxyvitamin D concentrations suggests that this enzyme could have a larger role in regulation of vitamin D status than has previously been recognised. Vitamin D3, obtained from the isomerization of pre-vitamin D3 in the epidermal basal layers or intestinal absorption of natural and fortified foods and supplements, binds to vitamin D-binding protein (DBP) in the bloodstream, and is transported to the liver. D3 is hydroxylated by liver 25-hydroxylases (25-OHase). The resultant 25-hydroxycholecalciferol (25(OH)D3) is 1-hydroxylated in the kidney by 25-hydroxyvitamin D3-1 -hydroxylase (1-OHase). This yields the active secosteroid 1 ,25(OH)2D3 (calcitriol), which has different effects on various target tissues. The synthesis of 1,25(OH)2D3 from 25(OH)D3 is stimulated by parathyroid hormone (PTH) and suppressed by Ca2+, Pi and 1,25(OH)2D3 itself. The rate-limiting step in catabolism is the degradation of 25(OH)D3 and 1,25(OH)2D3 to 24,25(OH)D3 and 1,24,25(OH)2D3, respectively,which occurs through 24-hydroxylation by 25-hydroxyvitamin D 24-hydroxylase (24-OHase), encoded by the CYP24A1 gene. 24,25(OH)D3 and 1,24,25(OH)2D3 are consequently excreted. Vitamin D activity is mediated through binding of 1,25(OH)2D3 to the vitamin D receptor (VDR), which can regulate transcription of other genes involved in cell regulation, growth, and immunity. VDR modulates the expression of genes by forming a heterodimer complex with retinoid-X-receptors (RXR).

Interactions (the order is not curated; it follows the arrows of the diagram):
1. 7-Dehydro- cholesterol [skin] is converted to Cholesterol [skin] (catalysed by DHCR7 [skin])
2. 7-Dehydro- cholesterol [skin] leads to Previtamin D3 (catalysed by UV B radiation from sunlight)
3. Previtamin D3 leads to Cholecalciferol (catalysed by Spontaneous isomerisation)
4. Cholecalciferol leads to Calcidiol (bound by Vitamin D from Diet (GC); catalysed by (CYP2R1, CYP27A1))
5. Calcidiol leads to Calcidiol (catalysed by alpha-globulin)
6. Calcidiol leads to Inactive 24,25-OH- vitamin D (catalysed by CYP24A1)
7. Calcidiol leads to Calcitriol (catalysed by CYP27B1)
8. Calcitriol stimulates CYP24A1 (dashed line)
9. Calcitriol binds VDR (bound by GC)
10. VDR leads to VDR targets (bound by (RXRA, RXRB))
11. PTH stimulates CYP24A1 (dashed line)
12. PTH stimulates CYP27B1 (dashed line)
13. (Pi, Ca) inhibits CYP27B1 (dashed line)

Genes and proteins (10): RXRA, PTH, CYP2R1, DHCR7, CYP27A1, GC, RXRB, VDR, CYP24A1, CYP27B1

Metabolites: Inactive 24,25-OH- vitamin D (HMDB0000430), Calcidiol (HMDB0003550), Previtamin D3 (HMDB0006500), Calcitriol (HMDB0001903), Pi (HMDB0001429), Cholecalciferol (HMDB0000876), Cholesterol (HMDB0000067), 7-Dehydro- cholesterol (HMDB0000032), Ca (HMDB0000464)

Diagram labels: Skin; Kidney; Hepatocyte; Endocrine modulators
Literature for components:
- CYP2R1: PMID 15128933
- DHCR7: PMID 20418485, 11111101, 20541252
- CYP27A1: PMID 7690968
References:
- Norman AW (2008) From vitamin D to hormone D: fundamentals of the vitamin D endocrine system essential for good health. Am J Clin Nutr. PMID 18689389
- Ramagopalan SV et al. (2010) A ChIP-seq defined genome-wide map of vitamin D receptor binding: Associations with disease and evolution. Genome Res. PMID 20736230
- Cheng JB et al. (2004) Genetic evidence that the human CYP2R1 enzyme is a key vitamin D 25-hydroxylase. Proc Natl Acad Sci U S A. PMID 15128933
- Ahn J, Yu K, Stolzenberg-Solomon R, Simon KC, McCullough ML, Gallicchio L, Jacobs EJ, Ascherio A, Helzlsouer K, Jacobs KB, Li Q, Weinstein SJ, Purdue M, Virtamo J, Horst R, Wheeler W, Chanock S, Hunter DJ, Hayes RB, Kraft P, Albanes D (2010) Genome-wide association study of circulating vitamin D levels. Hum Mol Genet. 2010 Jul 1;19(13):2739-45. PMID 20418485
- Waterham HR et al. (2000) Biochemical and genetic aspects of 7-dehydrocholesterol reductase and Smith-Lemli-Opitz syndrome. Biochim Biophys Acta. PMID 11111101
- Thomas J Wang*, Feng Zhang*, J Brent Richards*, Bryan Kestenbaum*, Joyce B van Meurs*, Diane Berry*, Douglas P Kiel, Elizabeth A Streeten,
Claes Ohlsson, Daniel L Koller, Leena Peltonen†, Jason D Cooper, Paul F O’Reilly, Denise K Houston, Nicole L Glazer, Liesbeth Vandenput, Munro Peacock,
Julia Shi, Fernando Rivadeneira, Mark I McCarthy, Pouta Anneli, Ian H de Boer, Massimo Mangino, Bernet Kato, Deborah J Smyth, Sarah L Booth,
Paul F Jacques, Greg L Burke, Mark Goodarzi, Ching-Lung Cheung, Myles Wolf, Kenneth Rice, David Goltzman, Nick Hidiroglou, Martin Ladouceur,
Nicholas J Wareham, Lynne J Hocking, Deborah Hart, Nigel K Arden, Cyrus Cooper, Suneil Malik, William D Fraser, Anna-Liisa Hartikainen,
Guangju Zhai, Helen M Macdonald, Nita G Forouhi, Ruth J F Loos, David M Reid, Alan Hakim, Elaine Dennison, Yongmei Liu, Chris Power,
Helen E Stevens, Laitinen Jaana, Ramachandran S Vasan, Nicole Soranzo, Jörg Bojunga, Bruce M Psaty, Mattias Lorentzon, Tatiana Foroud,
Tamara B Harris, Albert Hofman, John-Olov Jansson, Jane A Cauley, Andre G Uitterlinden, Quince Gibson, Marjo-Riitta Järvelin, David Karasik,
David S Siscovick, Michael J Econs, Stephen B Kritchevsky, Jose C Florez, John A Todd*, Josee Dupuis*, Elina Hyppönen*, Timothy D Spector* (2010) Common genetic determinants of vitamin D insufficiency: a genome-wide association study Lancet,376:180-188. PMID 20541252
- Guo YD et al. (1993) Transfected human liver cytochrome P-450 hydroxylates vitamin D analogs at different side-chain positions. Proc Natl Acad Sci U S A. PMID 7690968